Caption: The illustration of the molecular signaling pathway of ER stress-induced cell apoptosis provoked by β-tubulin:CCT-β complex destruction. PPIi and voltage-operated Ca2+ channel (VOCC) are the abbreviations for protein–protein interaction inhibitor and voltage-operated Ca2+ channels, respectively
Paper: Targeting β-tubulin:CCT-β complexes incurs Hsp90- and VCP-related protein degradation and induces ER stress-associated apoptosis by triggering capacitative Ca2+ entry, mitochondrial perturbation and caspase overactivation. Y-F Lin, et al. Cell Death Dis. 2012 Nov;3(11):e434. PMC3542608, F8
Pathway figure: Illustration of the molecular signaling pathway of ER stress-induced cell apoptosis provoked by Beta-tubulin:CCTB complex destruction
